References for The Bcl-2 (Bcl-2) Family (TC 1.A.21)

Adams, J.M. and S. Cory. (1998). The Bcl-2 protein family: arbiters of cell survival. Science 281: 1322-1326.
Andreu-Fernández, V., M. Sancho, A. Genovés, E. Lucendo, F. Todt, J. Lauterwasser, K. Funk, G. Jahreis, E. Pérez-Payá, I. Mingarro, F. Edlich, and M. Orzáez. (2017). Bax transmembrane domain interacts with prosurvival Bcl-2 proteins in biological membranes. Proc. Natl. Acad. Sci. USA 114: 310-315.
Annis, M.G., E.L. Soucie, P.J. Dlugosz, J.A. Cruz-Aguado, L.Z. Penn, B. Leber, and D.W. Andrews. (2005). Bax forms multispanning monomers that oligomerize to permeabilize membranes during apoptosis. EMBO. J. 24: 2096-2103.
Antonsson, B., S. Montessuit, S. Lauper, R. Eskes, and J. Martinou. (2000). Bax oligomerization is required for channel-forming activity in liposomes and to trigger cytochrome c release from mitochondria. Biochem. J. 345: 271-278.
Arbel, N. and V. Shoshan-Barmatz. (2010). Voltage-dependent anion channel 1-based peptides interact with Bcl-2 to prevent antiapoptotic activity. J. Biol. Chem. 285: 6053-6062.
Bleicken, S., T.E. Assafa, C. Stegmueller, A. Wittig, A.J. Garcia-Saez, and E. Bordignon. (2018). Topology of active, membrane-embedded Bax in the context of a toroidal pore. Cell Death Differ. [Epub: Ahead of Print]
Boise, L., M. Gonzalez-Garcia, C. Postema, L. Ding, T. Lindsten, L. Turka, X. Mao, G. Nunez, and C. Thompson. (1993). bcl-x, a bcl-2-related gene that functions as a dominant regulator of apoptotic cell death. Cell 74: 597-608.
Bruey, J.M., N. Bruey-Sedano, F. Luciano, D. Zhai, R. Balpai, C. Xu, C.L. Kress, B. Bailly-Maitre, X. Li, A. Osterman, S. Matsuzawa, A.V. Terskikh, B. Faustin, and J.C. Reed. (2007). Bcl-2 and Bcl-XL regulate proinflammatory caspase-1 activation by interaction with NALP1. Cell 129: 45-56.
Cosentino, K. and A.J. García-Sáez. (2016). Bax and Bak Pores: Are We Closing the Circle? Trends Cell Biol. [Epub: Ahead of Print]
Czabotar, P.E., D. Westphal, G. Dewson, S. Ma, C. Hockings, W.D. Fairlie, E.F. Lee, S. Yao, A.Y. Robin, B.J. Smith, D.C. Huang, R.M. Kluck, J.M. Adams, and P.M. Colman. (2013). Bax Crystal Structures Reveal How BH3 Domains Activate Bax and Nucleate Its Oligomerization to Induce Apoptosis. Cell 152: 519-531.
Czabotar, P.E., E.F. Lee, G.V. Thompson, A.Z. Wardak, W.D. Fairlie, and P.M. Colman. (2011). Mutation to Bax beyond the BH3 domain disrupts interactions with pro-survival proteins and promotes apoptosis. J. Biol. Chem. 286: 7123-7131.
Einsele-Scholz, S., S. Malmsheimer, K. Bertram, D. Stehle, J. Johänning, M. Manz, P.T. Daniel, B.F. Gillissen, K. Schulze-Osthoff, and F. Essmann. (2016). Bok is a genuine multi-BH-domain protein that triggers apoptosis in the absence of Bax and Bak. J Cell Sci 129: 2213-2223.
Faustin, B., Y. Chen, D. Zhai, G. Le Negrate, L. Lartigue, A. Satterthwait, and J.C. Reed. (2009). Mechanism of Bcl-2 and Bcl-X(L) inhibition of NLRP1 inflammasome: loop domain-dependent suppression of ATP binding and oligomerization. Proc. Natl. Acad. Sci. USA 106: 3935-3940.
Garg P., Nemec KN., Khaled AR. and Tatulian SA. (2013). Transmembrane pore formation by the carboxyl terminus of Bax protein. Biochim Biophys Acta. 1828(2):732-42.
Gomez-Crisostomo NP., Lopez-Marure R., Zapata E., Zazueta C. and Martinez-Abundis E. (2013). Bax induces cytochrome c release by multiple mechanisms in mitochondria from MCF7 cells. J Bioenerg Biomembr. 45(5):441-8.
Grinberg, M., M. Schwarz, Y. Zaltsman, T. Eini, H. Niv, S. Pietrokovski, and A. Gross. (2005). Mitochondrial carrier homolog 2 is a target of tBID in cells signaled to die by tumor necrosis factor alpha. Mol. Cell. Biol. 25(11):4579-4590.
Gross, A. (2005). Mitochondrial carrier homolog 2: a clue to cracking the BCL-2 family riddle? J. Bioenerg. Biomembr. 37(3):113-119.
He, Y., S. Jiang, Y. Cui, J. Liang, Y. Zhong, Y. Sun, M.F. Moran, Z. Huang, G. He, and X. Mao. (2024). Induction of IFIT1/IFIT3 and inhibition of Bcl-2 orchestrate the treatment of myeloma and leukemia via pyroptosis. Cancer Lett 588: 216797.
Hosoi, K.I., N. Miyata, S. Mukai, S. Furuki, K. Okumoto, E.H. Cheng, and Y. Fujiki. (2017). The VDAC2-BAK axis regulates peroxisomal membrane permeability. J. Cell Biol. 216: 709-722.
Iyer S., Bell F., Westphal D., Anwari K., Gulbis J., Smith BJ., Dewson G. and Kluck RM. (2015). Bak apoptotic pores involve a flexible C-terminal region and juxtaposition of the C-terminal transmembrane domains. Cell Death Differ. 22(10):1665-75.
Jääskeläinen, M., A. Nieminen, R.M. Pökkylä, M. Kauppinen, A. Liakka, M. Heikinheimo, T.E. Vaskivuo, J. Klefström, and J.S. Tapanainen. (2010). Regulation of cell death in human fetal and adult ovaries--role of Bok and Bcl-X(L). Mol. Cell Endocrinol 330: 17-24.
Jiang, Z. and H. Zhang. (2019). Curvature effect and stabilize ruptured membrane of BAX derived peptide studied by molecular dynamics simulations. J Mol Graph Model 88: 152-159. [Epub: Ahead of Print]
Kuwana, T., M.R. Mackey, G. Perkins, M.H. Ellisman, M. Latterich, R. Schneiter, D.R. Green, and D.D. Newmeyer. (2002). Bid, Bax, and lipids cooperate to form supramolecular openings in the outer mitochondrial membrane. Cell 111: 331-342.
McArthur, K., L.W. Whitehead, J.M. Heddleston, L. Li, B.S. Padman, V. Oorschot, N.D. Geoghegan, S. Chappaz, S. Davidson, H. San Chin, R.M. Lane, M. Dramicanin, T.L. Saunders, C. Sugiana, R. Lessene, L.D. Osellame, T.L. Chew, G. Dewson, M. Lazarou, G. Ramm, G. Lessene, M.T. Ryan, K.L. Rogers, M.F. van Delft, and B.T. Kile. (2018). BAK/BAX macropores facilitate mitochondrial herniation and mtDNA efflux during apoptosis. Science 359:.
Monaco, G., E. Decrock, N. Arbel, A.R. van Vliet, R.M. La Rovere, H. De Smedt, J.B. Parys, P. Agostinis, L. Leybaert, V. Shoshan-Barmatz, and G. Bultynck. (2015). The BH4 domain of anti-apoptotic Bcl-XL, but not that of the related Bcl-2, limits the voltage-dependent anion channel 1 (VDAC1)-mediated transfer of pro-apoptotic Ca2+ signals to mitochondria. J. Biol. Chem. 290: 9150-9161.
Muchmore, S.W., M. Sattler, H. Liang, R.P. Meadows, J.E. Harlan, H.S. Yoon, D. Nettesheim, B.S. Chang, C.B. Thompson, S.L. Wong, S.L. Ng, and S.W. Fesik. (1996). X-ray and NMR structure of human Bcl-xL, an inhibitor of programmed cell death. Nature 381: 335-341.
Narita, M., S. Shimizu, T. Ito, T. Chittenden, R.J. Lutz, H. Matsuda and Y. Tsujimoto (1998). Bax interacts with the permeability transition pore to induce permeability transition and cytochrome c release in isolated mitochondria. Proc. Natl. Acad. Sci. USA 95: 14681-14686.
Oh, K.J., S. Barbuto, N. Meyer, R.S. Kim, R.J. Collier, and S.J. Korsmeyer. (2005). Conformational changes in BID, a pro-apoptotic BCL-2 family member, upon membrane binding. A site-directed spin labeling study. J. Biol. Chem. 280: 753-767.
Pang, X., S.H. Moussa, N.M. Targy, J.L. Bose, N.M. George, C. Gries, H. Lopez, L. Zhang, K.W. Bayles, R. Young, and X. Luo. (2011). Active Bax and Bak are functional holins. Genes Dev. 25: 2278-2290.
Peng, J., S.M. Lapolla, Z. Zhang, and J. Lin. (2009). The cytosolic domain of Bcl-2 forms small pores in model mitochondrial outer membrane after acidic pH-induced membrane association. Sheng Wu Yi Xue Gong Cheng Xue Za Zhi 26: 130-137.
Qian, S., W. Wang, L. Yang, and H.W. Huang. (2008). Structure of transmembrane pore induced by Bax-derived peptide: evidence for lipidic pores. Proc. Natl. Acad. Sci. USA 105: 17379-17383.
Rose, M., M. Kurylowicz, M. Mahmood, S. Winkel, J.M. Moran-Mirabal, and C. Fradin. (2021). Direct Measurement of the Affinity between tBid and Bax in a Mitochondria-Like Membrane. Int J Mol Sci 22:.
Schinzel, A., T. Kaufmann, and C. Borner. (2004). Bcl-2 family members: integrators of survival and death signals in physiology and pathology [corrected]. Biochim. Biophys. Acta. 1644: 95-105.
Schinzel, A., T. Kaufmann, M. Schuler, J. Martinalbo, D. Grubb, and C. Borner. (2004). Conformational control of Bax localization and apoptotic activity by Pro168. J. Cell Biol. 164: 1021-1032.
Setoguchi, K., H. Otera, and K. Mihara. (2006). Cytosolic factor- and TOM-independent import of C-tail-anchored mitochondrial outer membrane proteins. EMBO. J. 25: 5635-5647.
Shapovalov, G., A. Ritaine, N.C. Essonghe, I. de Ridder, H. Ivanova, S. Karamanou, A. Economou, G. Bultynck, R. Skryma, and N. Prevarskaya. (2022). Allosteric cross-talk between the hydrophobic cleft and the BH4 domain of Bcl-2 in control of inositol 1,4,5-trisphosphate receptor activity. Explor Target Antitumor Ther 3: 375-391.
Shi, X., J. Zhang, J. Gao, D. Guo, S. Zhang, X. Chen, and H. Tang. (2024). Melatonin attenuates liver ischemia-reperfusion injury via inhibiting the PGAM5-mPTP pathway. PLoS One 19: e0312853.
Shimizu, S., M. Narita, and Y. Tsujimoto. (1999). Bcl-2 family proteins regulate the release of apoptogenic cytochrome c by the mitochondrial channel VDAC. Nature 399: 483-487.
Siskind, L.J., L. Feinstein, T. Yu, J.S. Davis, D. Jones, J. Choi, J.E. Zuckerman, W. Tan, R.B. Hill, J.M. Hardwick, and M. Colombini. (2008). Anti-apoptotic Bcl-2 Family proteins disassemble ceramide channels. J. Biol. Chem. 283: 6622-6630.
Siskind, L.J., R.N. Kolesnick, and M. Colombini. (2002). Ceramide channels increase the permeability of the mitochondrial outer membrane to small proteins. J. Biol. Chem. 277: 26796-26803.
Siskind, L.J., R.N. Kolesnick, and M. Colombini. (2006). Ceramide forms channels in mitochondrial outer membranes at physiologically relevant concentrations. Mitochondrion 6: 118-125.
Sperl, L.E., F. Rührnößl, A. Schiller, M. Haslbeck, and F. Hagn. (2021). High-resolution analysis of the conformational transition of pro-apoptotic Bak at the lipid membrane. EMBO. J. e107159. [Epub: Ahead of Print]
Stehle, D., M. Grimm, S. Einsele-Scholz, F. Ladwig, J. Johänning, G. Fischer, B. Gillissen, K. Schulze-Osthoff, and F. Essmann. (2018). Contribution of BH3-domain and Transmembrane-domain to the Activity and Interaction of the Pore-forming Bcl-2 Proteins Bok, Bak, and Bax. Sci Rep 8: 12434.
Szczesniak, L.M., C.G. Bonzerato, J.J. Schulman, A. Bah, and R.J.H. Wojcikiewicz. (2021). Bok binds to a largely disordered loop in the coupling domain of type 1 inositol 1,4,5-trisphosphate receptor. Biochem. Biophys. Res. Commun. 553: 180-186.
Tsujimoto, T. and S. Shimizu. (2000). Bcl-2 family: life-or-death switch. FEBS Lett. 466: 6-10.
Uren, R.T., S. Iyer, and R.M. Kluck. (2017). Pore formation by dimeric Bak and Bax: an unusual pore? Philos Trans R Soc Lond B Biol Sci 372:.
Vargas-Uribe, M., M.V. Rodnin, and A.S. Ladokhin. (2013). Comparison of membrane insertion pathways of the apoptotic regulator Bcl-xL and the diphtheria toxin translocation domain. Biochemistry 52: 7901-7909.
Wei, M.C., W.-X. Zong, E.H.-Y. Cheng, T. Lindsten, V. Panoutsakopoulou, A.J. Ross, K.A. Roth, G.R. MacGregor, C.B. Thompson, and S.J. Korsmeyer. (2001). Proapoptotic BAX and BAK: a requisite gateway to mitochondrial dysfunction and death. Science 292: 727-730.
Williams, A., T. Hayashi, D. Wolozny, B. Yin, T.C. Su, M.J. Betenbaugh, and T.P. Su. (2016). The non-apoptotic action of Bcl-xL: regulating Ca2+ signaling and bioenergetics at the ER-mitochondrion interface. J. Bioenerg. Biomembr. 48: 211-225.
Willis, S.N., J.I. Fletcher, T. Kaufmann, M.F. van Delft, L. Chen, P.E. Czabotar, H. Ierino, E.F. Lee, W.D. Fairlie, P. Bouillet, A. Strasser, R.M. Kluck, J.M. Adams, and D.C. Huang. (2007). Apoptosis initiated when BH3 ligands engage multiple Bcl-2 homologs, not Bax or Bak. Science 315: 856-859.
Yakovlev, A.G., S. Di Giovanni, G. Wang, W. Liu, B. Stoica, and A.I. Faden. (2004). BOK and NOXA are essential mediators of p53-dependent apoptosis. J. Biol. Chem. 279: 28367-28374.
Yu, L., Q. Chen, X. Chu, Y. Luo, Z. Feng, L. Lu, Y. Zhang, and D. Xu. (2021). Expression and regulation of ccBAX by miR-124 in the caudal fin cell of C. auratus gibelio upon cyprinid herpesvirus 2 infection. J Fish Dis 44: 837-845.
Zhang, X., C. Weng, Y. Li, X. Wang, C. Jiang, X. Li, Y. Xu, Q. Chen, L. Pan, and H. Tang. (2012). Human Bop is a novel BH3-only member of the Bcl-2 protein family. Protein Cell 3: 790-801.